19-epi-Cathenamine (cpd08492) in ModelSEED biochemistry

formula C21H23N2O3, charge 1, mass 350.0; SMILES COC(=O)C1=CO[C@H](C)C2=C[NH+]3CCc4c([nH]c5ccccc45)[C@@H]3C[C@H]12; InChIKey BXTHVTLKWJZGAA-YFROIQMUSA-O

KEGG C11681

Formed in:
- 4,21-Dehydrogeissoschizine <=> 19-epi-Cathenamine (rxn04104)
Consumed in:
- NADPH + H+ + 19-epi-Cathenamine <=> NADP + 19-epi-Ajmalicine (rxn04105)